A KEGG ortholog group

## Functional classification
  KEGG Orthology (KO) > Brite Hierarchies > Protein families: genetic information processing > Transcription factors
  Transcription factors > Prokaryotic type > Helix-turn-helix > GntR family

This ortholog is GntR family transcriptional regulator, N-acetylglucosamine utilization regulator.
KEGG ortholog K24967
Symbol: nagR

## Genes in model organisms
  Bacillus subtilis subsp. subtilis 168: yvoA
  Pseudomonas aeruginosa PAO1: PA3757

## Cross-references
  COG: COG2188

## References
  Bertram R et al. Regulon of the N-acetylglucosamine utilization regulator NagR in Bacillus subtilis. J Bacteriol 193:3525-36 (2011) doi:10.1128/JB.00264-11
